Organism: Arabidopsis thaliana
Source: PlantGSEA

Genes (289):
ABCB14, ACD6, ACR1, ADF6, AFP3, AGL99, AGO10, AHP5, AIF1, ALDH2B4, ALDH7B4, AMT1;2, AP4.3A, APRL6, ASIL1, ASPG1, AT1G01260, AT1G02816, AT1G03560, AT1G04780, AT1G14460, AT1G14580, AT1G14890, AT1G16170, AT1G16510,
AT1G17145, AT1G18610, AT1G18850, AT1G19020, AT1G22540, AT1G30700, AT1G30720, AT1G30730, AT1G31550, AT1G32860, AT1G33590, AT1G47310, AT1G48960, AT1G52770, AT1G55830, AT1G59660, AT1G59950, AT1G63850, AT1G64330, AT1G64405, AT1G67750, AT1G68440, AT1G69523, AT1G72800, AT1G74010,
AT1G75370, AT1G75730, AT1G75860, AT1G76600, AT1G77460, AT2G19160, AT2G19440, AT2G20500, AT2G23120, AT2G24170, AT2G24550, AT2G31730, AT2G34310, AT2G34340, AT2G34810, AT2G36130, AT2G37750, AT2G37980, AT2G38570, AT2G38970, AT2G39360, AT2G39725, AT2G40435, AT2G41705, AT2G41730,
AT2G47010, AT3G01720, AT3G11280, AT3G11420, AT3G13040, AT3G13070, AT3G15940, AT3G18295, AT3G20300, AT3G22104, AT3G27770, AT3G47540, AT3G49310, AT3G58060, AT3G58670, AT3G59290, AT3G60440, AT3G62360, AT3G62580, AT3G62590, AT3G63380, AT4G02010, AT4G02420, AT4G23820, AT4G24760,
AT4G25580, AT4G27980, AT4G30350, AT4G30940, AT4G35985, AT4G36790, AT4G36970, AT4G37020, AT4G39140, AT4G40050, AT5G01960, AT5G02180, AT5G04310, AT5G05320, AT5G05480, AT5G07820, AT5G10130, AT5G10290, AT5G10350, AT5G11020, AT5G13810, AT5G15050, AT5G18590, AT5G18900, AT5G27760,
AT5G36160, AT5G39080, AT5G40540, AT5G42320, AT5G45650, AT5G46910, AT5G47060, AT5G47130, AT5G48430, AT5G50915, AT5G52450, AT5G56790, AT5G56980, AT5G58150, AT5G59400, AT5G61560, AT5G61620, AT5G62570, AT5G62730, AT5G65040, AT5G66530, ATHM3, ATSBT5.2, ATTRX4, BAG7,
BAM4, BETA-UP, BGAL3, BGAL9, BGLU45, BRL3, BSK6, CBL1, CEJ1, CHX2, CINV2, CIPK15, CNGC6, CRK3, CW7, CYCD3;3, CYP71B22, CYP71B26, CYP71B36, CYP71B4, CYP76C2, CYP76C3, CYP94B3, DRT102, EIF2 ALPHA,
ELF4-L4, ELI3-2, EMB2024, EMB2756, EMB3135, ERD1, ERD4, ERF15, ERL2, EXPA10, FAH1, FBH1, Fes1B, FH6, GA20OX1, GA20OX2, GA3OX1, GATA4, GID1A, GID1B, GLCAK, GMI1, GMII, GPX6, GRL,
GUS3, HAOX2, HDG1, HEC1, HO4, IAA20, ICK5, IDD2, IQD30, IRT3, JAZ10, KICP-02, KT1, LBD40, LBO1, LEA14, LOH2, LOV1, MAMI, MPK7, MYB51, MYBC1, NAC1, NDT1, NPG1,
NPQ1, OBP1, OPR3, OZF2, PDLP3, PEI1, PEX11D, PHOT2, PHYA, PLP9, PMP22, PP2A, pPLAIIIbeta, PSD3, PTR1, PTR5, PYL5, RAB11c, RAP2.2, RD28, RHA1, RIC7, RING, RNS1, RSH3,
SAG29, SCL3, SDP1, SERK1, SINAT2, SIP2;1, SLP3, SLY1, SMT3, SPCH, SQN, SRS8, SS2, SSI2, TET7, TH9, TMT1, TRFL3, TRM13, TSC10A, TTL4, UBC17, UGT73C1, UGT85A2, ULP1D,
UP6, VPS9A, WNK2, WRI1, WRKY18, WRKY27, WRKY6, WRKY67, XBAT31, XERICO, XF1, XPO1B, ZDS, ZIF1

Set: ZENTELLA_PUTATIVE-DELLA_4HR_DEX_UP
Up-Putative DELLA-Regulated Genes 4hr in the DEX-(rga-D17) Dataset. (Table S4 PubmedID:17933900)
Collection: Literature
